Organism: Pyrococcus abyssi (strain GE5 / Orsay)

Member: 7-cyano-7-deazaguanine synthase, gene queC (PYRAB00920), UniProt Q9V2I3, EC 6.3.4.20
  7-carboxy-7-carbaguanine + NH4(+) + 2 ATP => 7-cyano-7-carbaguanine + 2 AMP + 2 diphosphate + 2 H(+) [RHEA:27982]
  7-carboxy-7-carbaguanine + ATP + H(+) => 7-carboxyadenylyl-7-carbaguanine + diphosphate [RHEA:85175]
  7-carboxyadenylyl-7-carbaguanine + NH4(+) => 7-amido-7-carbaguanine + AMP + 2 H(+) [RHEA:85179]
  7-amido-7-carbaguanine + ATP => 7-iminomethyladenylyl-7-carbaguanine + diphosphate [RHEA:85183]
  7-iminomethyladenylyl-7-carbaguanine => 7-cyano-7-carbaguanine + AMP + H(+) [RHEA:85187]
  Function: Catalyzes the ATP-dependent conversion of 7-carboxy-7-deazaguanine (CDG) to 7-cyano-7-deazaguanine (preQ(0)).
  Evidence for the pathway: by sequence model
Member: Putative 6-carboxy-5,6,7,8-tetrahydropterin synthase, gene queD (PYRAB17130), UniProt Q9UXZ4, EC 4.1.2.50
  7,8-dihydroneopterin 3'-triphosphate + H2O => 6-carboxy-5,6,7,8-tetrahydropterin + triphosphate + acetaldehyde + 2 H(+) [RHEA:27966]
  Cofactors: Zn(2+)
  Function: Catalyzes the conversion of 7,8-dihydroneopterin triphosphate (H2NTP) to 6-carboxy-5,6,7,8-tetrahydropterin (CPH4) and acetaldehyde. This reaction is the second step in the biosynthesis of 7-cyano-7-deazaguanine (preQ(0)), an intermediate in the biosynthesis of the 7-deazapurine nucleoside queuosine.
  Evidence for the pathway: by similarity

Pathway: 7-cyano-7-deazaguanine biosynthesis (purine metabolism) in Pyrococcus abyssi (strain GE5 / Orsay).
